pam (ZFIN:ZDB-GENE-090313-384)
Organism: Danio rerio
Type: Gene Ontology causal activity model

Annotated activities:
- pam acts causally upstream of or within cilium assembly [mutant phenotype: PMID 29540787]
- pam acts causally upstream of or within microvillus assembly [mutant phenotype: PMID 29540787]
- pam acts causally upstream of or within ciliary transition zone assembly [mutant phenotype: PMID 29540787]
- pam has peptidylglycine monooxygenase activity [mutant phenotype: PMID 29540787]